iAM_Pf480: Terpenoid backbone biosynthesis
Organism: Plasmodium falciparum 3D7
2 reactions and 1 gene.
The model file names no subsystems; reactions are grouped by the subsystem or pathway that their identifiers have in BiGG, VMH, KEGG or MetaCyc, so a group may be only a fragment of its pathway.

1. Geranylgeranyltranstransferase (GGTT), EC 2.5.1.81
   Geranylgeranyl diphosphate + Isopentenyl diphosphate => All trans Pentaprenyl diphosphate + Diphosphate  (cytosol)
   Genes: OPP
   Rhea 25696, 25697; KEGG R07475; MetaNetX MNXR100137

2. Trans pentaprenyltranstransferase (PPTT), EC 2.5.1.-
   Isopentenyl diphosphate + All trans Pentaprenyl diphosphate => All trans Hexaprenyl diphosphate + Diphosphate  (cytosol)
   Genes: OPP
   Rhea 22632, 22634; KEGG R05613; MetaNetX MNXR103150